HMG20B: pathway-derived functional interactions
Reactome functional interaction network. Organism: Homo sapiens.

- HMG20B is functionally linked, without direction, to [same complex, same reaction, shared input] RCOR1.
- HMG20B is functionally linked, without direction, to [same complex, same reaction] HDAC1, HDAC2, KDM1A, PHF21A.
- HMG20B is functionally linked, without direction, to [same reaction] ARID4A, ARID4B, BRMS1, CHD3, CHD4, MBD3, MTA1, MTA2, MTA3, RBBP4, RBBP7, REST, SAP18, SAP30, SAP30L, SUDS3.